Drug group: Gadofosveset
KEGG drug group DG01188

Members
D08005  Gadofosveset (INN)
D04286  Gadofosveset trisodium (USAN)

Comment
ATC code: V08CA11
